Source: MetaCrop pathway diagram (crop plants)

Processes:
1. NAD+ [plastid] + CoA [plastid] + pyruvate [plastid] => CO2 [plastid] + acetyl-CoA [plastid] + NADH [plastid]
   catalysed by: pyruvate dehydrogenase (1.2.4.1, 2.3.1.12, 1.8.1.4) [plastid]
2. ATP [plastid] + CoA [plastid] + acetate [plastid] <=> acetyl-CoA [plastid] + AMP [plastid] + PP [plastid]
   catalysed by: acetate--CoA ligase (EC 6.2.1.1) [plastid]
3. 8 NADH [plastid] + 8 NADPH [plastid] + acetyl-CoA [plastid] + 8 malonyl-ACP [plastid] => 8 CO2 [plastid] + 8 NADP+ [plastid] + 8 NAD+ [plastid] + 8 ACP [plastid] + acyl-ACP [plastid]
   catalysed by: fatty acid synthase complex [plastid]
4. acyl-ACP [plastid] => ACP [plastid] + fatty acid [plastid]
   catalysed by: oleoyl-[acyl-carrier-protein] hydrolase (EC 3.1.2.14) [plastid]
5. CoA [plastid] + ATP [plastid] + fatty acid [plastid] => AMP [cytosol] + PP [cytosol] + acyl-CoA [cytosol]
   catalysed by: long-chain-fatty-acid--CoA ligase (EC 6.2.1.3) [membrane]
6. acyl-CoA [cytosol] => acyl-CoA [endoplasmic reticulum]
7. ATP [plastid] + HCO3- [plastid] + acetyl-CoA [plastid] <=> ADP [plastid] + P [plastid] + malonyl-CoA [plastid]
   catalysed by: acetyl-CoA carboxylase (EC 6.4.1.2) [plastid]
8. malonyl-CoA [plastid] + ACP [plastid] <=> CoA [plastid] + malonyl-ACP [plastid]
   catalysed by: [acyl-carrier-protein] S-malonyltransferase (EC 2.3.1.39) [plastid]
9. L-glycerol 3-phosphate [cytosol] => L-glycerol 3-phosphate [endoplasmic reticulum]
10. L-glycerol 3-phosphate [endoplasmic reticulum] + 3 acyl-CoA [endoplasmic reticulum] => 3 CoA [endoplasmic reticulum] + triacylglycerol [endoplasmic reticulum]
   catalysed by: triacylglycerol synthesis [endoplasmic reticulum]

Pathway name: TAG biosynthesis (simpl.)
